MNXR185127: alkane 1-monooxygenase

Reaction: 2 H(+) + octane + O2 + 2 Reduced-Rubredoxins = octan-1-ol + 2 Oxidized-Rubredoxins + H2O
Mass and charge balanced.
EC numbers: 1.14.15.3 (alkane 1-monooxygenase)

The same reaction in each source database:
- ModelSEED rxn43397: O2 + 2 H+ + Octane + 2 Reduced-Rubredoxins = H2O + 1-Octanol + 2 Oxidized-Rubredoxins
